Iloprost
KEGG drug group DG00158

## Class
  Blood modifier agent
  DG01950  Antithrombotic agent
  DG01712  Antiplatelet agent
  Hormonal agent
  DG01961  Prostaglandin derivative
  DG01810  Prostacycline derivative

## Members
  D02721  Iloprost (USAN/INN)  <US>
  D08065  Iloprost tromethamine

## Comment
  ATC code: B01AC11
